Curated chemical-gene interactions, Comparative Toxicogenomics Database
Organism: Rattus norvegicus

Effects on cell and tissue processes:
- the compound inhibits the reaction [[Vitamin K 1 co-treated with Warfarin] results in increased regulation of blood pressure], in Cardiovascular System (PMID 12172322)

Compound: darusentan (MeSH C107831)
